A drug

## Properties
- Formula: C20H15BrN6O
- Exact mass: 434.0491
- Mol weight: 435.28

## Efficacy
- Antiviral, Reverse transcriptase inhibitor

## Diseases
- HIV-1 infection

## Targets
- HIV-1 reverse transcriptase

## Pathways of the targets
- Viral genome structure (ko03230)
- Viral replication (ko03240)
- Viral life cycle - HIV-1 (ko03250)

## Metabolism
- Enzyme: CYP3A4, CYP2C9, CYP2C19

## Interactions
- CYP inhibition: CYP2C9, CYP2C19
- CYP induction: CYP3A4
- Transporter inhibition: ABCB1

## Class
- Antiviral
- DG01889  Non-nucleoside reverse transcriptase inhibitor (NNRTI)
- DG03107  Anti-HIV agent
- DG01656  HIV reverse transcriptase inhibitor
- Metabolizing enzyme substrate
- DG01642  CYP2C9 substrate
- DG01639  CYP2C19 substrate
- DG01633  CYP3A/CYP3A4 substrate
- DG02913  CYP3A4 substrate
- Metabolizing enzyme inhibitor
- DG01643  CYP2C9 inhibitor
- DG01933  CYP2C19 inhibitor
- Metabolizing enzyme inducer
- DG02853  CYP3A/CYP3A4 inducer
- DG01635  CYP3A4 inducer
- Transporter inhibitor
- DG01622  ABCB1 inhibitor

The drug described above: Etravirine (JAN/USAN/INN)
KEGG drug D04112
Also called: Intelence (TN)

## Classification
- Anatomical Therapeutic Chemical (ATC) classification > J ANTIINFECTIVES FOR SYSTEMIC USE > J05 ANTIVIRALS FOR SYSTEMIC USE > J05A DIRECT ACTING ANTIVIRALS > J05AG Non-nucleoside reverse transcriptase inhibitors > J05AG04 Etravirine
- USP drug classification > Antivirals > Anti-HIV Agents, Non-nucleoside Reverse Transcriptase Inhibitors (NNRTI) > Etravirine
- Drug groups > Antiviral > DG01889  Non-nucleoside reverse transcriptase inhibitor (NNRTI)
- Drug groups > Antiviral > DG03107  Anti-HIV agent > DG01656  HIV reverse transcriptase inhibitor
- Drug groups > Metabolizing enzyme substrate > DG01642  CYP2C9 substrate
- Drug groups > Metabolizing enzyme substrate > DG01639  CYP2C19 substrate
- Drug groups > Metabolizing enzyme substrate > DG01633  CYP3A/CYP3A4 substrate > DG02913  CYP3A4 substrate
- Drug groups > Metabolizing enzyme inhibitor > DG01643  CYP2C9 inhibitor
- Drug groups > Metabolizing enzyme inhibitor > DG01933  CYP2C19 inhibitor
- Drug groups > Metabolizing enzyme inducer > DG02853  CYP3A/CYP3A4 inducer > DG01635  CYP3A4 inducer
- Drug groups > Transporter inhibitor > DG01622  ABCB1 inhibitor
- Drug classes > Antiviral > DG03107  Anti-HIV agent
- Antimicrobials > Antivirals > Genome replication inhibitor > HIV reverse transcriptase inhibitor
- Antimicrobials abbreviations > Antivirals > Genome replication inhibitor > HIV reverse transcriptase inhibitor
- New drug approvals in the USA [br08319.html] > New molecular entities and new therapeutic biological products
- New drug approvals in Europe [br08329.html] > European public assessment reports (EPAR) authorised medicine
- New drug approvals in Japan [br08318.html] > Drugs with new active ingredients
- New drug approvals in the USA, Europe and Japan [br08328.html] > Approval dates by FDA, EMA and PMDA
- Drug metabolizing enzymes and transporters [br08309.html] > Drug metabolizing enzymes
- Drug metabolizing enzymes and transporters [br08309.html] > Drug transporters

## Comment
- ATC code: J05AG04
- Product: D04112<US>

## Cross-references
- CAS: 269055-15-4
- PubChem: 47206062
- PDB-CCD: 65B[PDBj]
- LigandBox: D04112
